Equation: N(pros)-phospho-L-histidyl-[protein](out) + sucrose = sucrose 6(G)-phosphate(in) + L-histidyl-[protein]
Left side:
- N(pros)-phospho-L-histidyl-[protein] (outside): GENERIC:9746; reactive part N(pros)-phospho-L-histidine residue (CHEBI:64837)
- sucrose: CHEBI:17992; formula C12H22O11, charge 0; SMILES OC[C@H]1O[C@@](CO)(O[C@H]2O[C@H](CO)[C@@H](O)[C@H](O)[C@H]2O)[C@@H](O)[C@@H]1O
Right side:
- sucrose 6(G)-phosphate [sucrose 6G-phosphate(2−)] (inside): CHEBI:91002; formula C12H21O14P, charge -2; SMILES O=P([O-])([O-])OC[C@H]1O[C@H](O[C@]2(CO)O[C@H](CO)[C@@H](O)[C@@H]2O)[C@H](O)[C@@H](O)[C@@H]1O
- L-histidyl-[protein]: GENERIC:9745; reactive part L-histidine residue (CHEBI:29979)
Reaction SMILES (left to right): *N[C@@H](CC1=CN=CN1P(=O)([O-])[O-])C(*)=O.OC[C@H]1O[C@@](CO)(O[C@H]2O[C@H](CO)[C@@H](O)[C@H](O)[C@H]2O)[C@@H](O)[C@@H]1O>>O=P([O-])([O-])OC[C@H]1O[C@H](O[C@]2(CO)O[C@H](CO)[C@@H](O)[C@@H]2O)[C@H](O)[C@@H](O)[C@@H]1O.*N[C@@H](CC1=CNC=N1)C(*)=O
Status: approved, transport across a membrane, chemically balanced.

Enzymes curated in Swiss-Prot (9 proteins, 9 organisms):
- Bacillus subtilis (strain 168): sacP (P05306; experimental; PMID:3122206)
- Streptococcus mutans serotype c (strain ATCC 700610 / UA159): scrA (P12655; experimental; PMID:2536656, PMID:468378)
- Klebsiella pneumoniae: scrA (P27219; curator inference; PMID:8628219)
- Lactococcus lactis subsp. lactis (Streptococcus lactis): sacB (Q04938; by similarity)
- Pasteurella multocida (strain Pm70): scrA (Q9CJZ2; by similarity)
- Pediococcus pentosaceus: scrA (P43470; by similarity)
- Salmonella typhimurium: scrA (P08470; curator inference; PMID:8628219)
- Staphylococcus xylosus: scrA (P51184; by similarity)
- Vibrio alginolyticus: scrA (P22825; by similarity)

Literature: PMID:2536656, PMID:468378, PMID:3009399, PMID:3122206, PMID:8628219, PMID:19726178

Enzyme classification: EC 2.7.1.211, protein-N(pi)-phosphohistidine--sucrose phosphotransferase
Gene Ontology function: GO:0022878 protein-N(PI)-phosphohistidine-sucrose phosphotransferase system transporter activity
Cross-references: MetaCyc SUCROSEPHOSPHO-RXN; KEGG R00811
Rhea entry RHEA:49236.
